A KEGG ortholog group

[Pathways]
  Mitophagy - animal (map04137)

[Functional classification]
  KEGG Orthology (KO) > Brite Hierarchies > Protein families: metabolism > Protein phosphatases and associated proteins
  KEGG Orthology (KO) > Brite Hierarchies > Protein families: genetic information processing > Chaperones and folding catalysts
  Enzymes > 5. Isomerases > 5.2  cis-trans-Isomerases > 5.2.1  cis-trans Isomerases (only sub-subclass identified to date) > 5.2.1.8  peptidylprolyl isomerase
  Protein phosphatases and associated proteins > Protein serine/threonine phosphatases > Phosphoprotein phosphatases (PPPs) > Calcineurin (PPP3/ PP2B) > Other calcineurin-interacting proteins
  Chaperones and folding catalysts > Protein folding catalysts > Peptidyl prolyl isomerase > FKBP

The ortholog described above: FK506-binding protein 8
KEGG ortholog K09574
Symbol: FKBP8
EC: 5.2.1.8

[Genes in model organisms]
  Homo sapiens (human): FKBP8
  Mus musculus (house mouse): Fkbp8
  Drosophila melanogaster (fruit fly): zda
  Rattus norvegicus (rat): Fkbp8
  Danio rerio (zebrafish): fkbp8, fkbp16

[Cross-references]
  GO: 0005528

[References]
  Kang CB et al. Molecular characterization of FK-506 binding protein 38 and its potential regulatory role on the anti-apoptotic protein Bcl-2. Biochem Biophys Res Commun 337:30-8 (2005) doi:10.1016/j.bbrc.2005.09.023
